Signaling pathways of Sirt6 in the heart
The role of sirtuins in cardiac disease. Shouji Matsushima, et al. Am J Physiol Heart Circ Physiol. 2015 Nov;309(9):H1375-H1389. PMC4666968, F3

Signaling pathways of Sirt6 in the heart. Sirt6 deacetylates histones at Lys9, thereby suppressing the insulin-like growth factor (IGF)-Akt pathway and cardiac hypertrophy. Sirt6 increases the resistance to hypoxic injury in the heart by stimulating AMPK-α and Bcl2 and inhibiting NK-κB and Akt. pAkt, phospho-Akt; Ac, acetylated.
